E3 ubiquitin ligase: rdx (roadkill)
Species: Drosophila melanogaster
Database: UbiBrowser, known E3 ligase substrates
Description: E3 family: Other

Substrates (2):
- puc (puckered): PMID 22199232
- ci (cubitus interruptus): PMID 22199232
